Pathway figure: Synthetic Methods for the Preparation of Conformationally Restricted Analogues of Nicotine
Paper: Synthetic Methods for the Preparation of Conformationally Restricted Analogues of Nicotine. Biswajit Panda, et al. Molecules. 2021 Dec;26(24):7544. PMC8706964, SF15

Caption: Synthesis of conformationally restricted nicotine analogue 15 developed in 2006 by Zhai and co-workers []. The catalytic species involved in the synthetic pathway are indicated in blue, and the stoichiometric metal species used as additives are depicted in red.
